Level of organisation: Organ
Organ: kidney
Component: process Kidney Diseases (D007674), action increased
Upstream events: Increase, Plasma vitellogenin concentrations
Downstream events: Altered, Larval development; Increased Mortality

Name: Increase, Renal pathology due to VTG deposition
Key event 252, AOP-Wiki

Part of:
- Estrogen receptor agonism leading to reproductive dysfunction (AOP 29, as key event)
- Estrogen receptor agonism leading to reduced survival and population growth due to renal failure (AOP 536, as key event)

How it works:
Renal pathology deals with the characterization of the kidneys. The kidneys perform a suite of physiological roles that are critical for organismal homeostasis including waste excretion, osmoregulation, and fluid homeostasis (Preuss, 1993). Each kidney is made up of specialized epithelial cells known as nephrons and while nephron numbers can vary greatly between species their overall function remains conserved in vertebrates (Desgrange & Cereghini, 2015). Nephrons act as filtering units that are composed of glomeruli and tubules which are responsible for removing metabolic waste from the bloodstream, regulating fluids, and balancing electrolytes (Wesselman et al., 2023). Organ tissue damage can occur after exposure to toxins, parasites, or be caused by disease. If pathology is measurable this would be an indication of damage or diseased tissue state and a departure from normal/healthy tissue.

How it is measured or detected:
Histopathology focuses on the changes in tissues and is a technique used for identifying correlations with biochemical markers. Generally renal pathology is measured after either whole organism or specific tissue of interest is fixed, dehydrated, and then embedded in wax, commonly paraffin wax. Sections are then cut to approximately 3–5 μm in thickness and stained before being examined under a microscope (e.g., Folmar et al., 2001; Mihaich et al., 2012; Zha et al., 2007).
- OECD Test No. 123: Guidance document on the diagnosis of endocrine-related histopathology in fish gonads (OECD 2010).
- OECD Test No. 227: Guidance document on medaka histopathology techniques and evaluation for the medaka extended one-generation reproduction test (OECD 2015)
- Crissman et al. (2004) describes best practice guidelines for toxicologic histopathology.
- Fiedler et al. (2023) have written standardized tissue sampling guidelines for histopathological analyses using rainbow trout.

Taxonomic applicability:
Taxonomic applicability: All vertebrates with functional kidneys.
Life stage: This KE is applicable to all life stages following the differentiation of the kidney.
Sex: This KE is applicable to both sexes.

References:
- Crissman, J. W., Goodman, D. G., Hildebrandt, P. K., Maronpot, R. R., Prater, D. A., Riley, J. H., Seaman, W. J., & Thake, D. C. (2004). Best Practices Guideline: Toxicologic Histopathology. Toxicologic Pathology, 32(1), 126-131. https://doi.org/10.1080/01926230490268756
- Desgrange, A., & Cereghini, S. (2015). Nephron patterning: lessons from Xenopus, zebrafish, and mouse studies. Cells, 4(3), 483-499.
- Fiedler, S., Schrader, H., Theobalt, N., Hofmann, I., Geiger, T., Arndt, D., Wanke, R., Schwaiger, J., & Blutke, A. (2023). Standardized tissue sampling guidelines for histopathological and molecular analyses of rainbow trout (Oncorhynchus mykiss) in ecotoxicological studies. PLOS ONE, 18(7), e0288542. https://doi.org/10.1371/journal.pone.0288542
- Folmar, L. C., Gardner, G. R., Schreibman, M. P., Magliulo-Cepriano, L., Mills, L. J., Zaroogian, G., Gutjahr-Gobell, R., Haebler, R., Horowitz, D. B., & Denslow, N. D. (2001). Vitellogenin-induced pathology in male summer flounder (Paralichthys dentatus). Aquatic Toxicology, 51(4), 431-441.
- Mihaich, E., Rhodes, J., Wolf, J., van der Hoeven, N., Dietrich, D., Hall, A. T., Caspers, N., Ortego, L., Staples, C., & Dimond, S. (2012). Adult fathead minnow, Pimephales promelas, partial life‐cycle reproductive and gonadal histopathology study with bisphenol A. Environmental toxicology and chemistry, 31(11), 2525-2535.
- Preuss, H. G. (1993). Basics of renal anatomy and physiology. Clinics in laboratory medicine, 13(1), 1-11.
- Wesselman, H. M., Gatz, A. E., Pfaff, M. R., Arceri, L., & Wingert, R. A. (2023). Estrogen signaling influences nephron segmentation of the zebrafish embryonic kidney. Cells, 12(4), 666.
- Zha, J., Wang, Z., Wang, N., & Ingersoll, C. (2007). Histological alternation and vitellogenin induction in adult rare minnow (Gobiocypris rarus) after exposure to ethynylestradiol and nonylphenol. Chemosphere, 66(3), 488-495.